Kinetic measurements of one enzymatic reaction
Escherichia coli: In phosphorous-containing anhydrides (EC 3.6.1).
  forward direction; rate law Michaelis-Menten; recombinant; pH 9.3, 37 °C; concentration(GDPglucose) 0.0001 to 0.004 M, Vmax/Km(GDPglucose) 0.06667 ± 0.01 l g^-1 s^-1, concentration(Mg2+) 0.02 M, Km(GDPglucose) 0.0019 ± 0.0003 M, Vmax 0.000125 ± 1e-05 mol s^-1 g^-1

Reaction: H2O + GDPglucose <-> GDP + Glucose (SABIO-RK)